Reaction: 3-geranyl-3-[(Z)-2-isocyanoethenyl]-1H-indole (MNXM1108577) = 12-epi-fischerindole U (MNXM746183)
Mass and charge balanced.
Compounds:
- 3-geranyl-3-[(Z)-2-isocyanoethenyl]-1H-indole (MNXM1108577; chebi:140439), C21H24N2, charge 0, SMILES [C-]#[N+]/C=C\C1(C/C=C(\C)CCC=C(C)C)C=NC2=C1C=CC=C2
- 12-epi-fischerindole U (MNXM746183; chebi:140442), C21H24N2, charge 0, SMILES [C-]#[N+][C@@H]1[C@@H]2C3=C(NC4=CC=CC=C43)C(C)(C)[C@H]2CC[C@@]1(C)C=C

The same reaction in each source database:
- KEGG: 3-Geranyl-3-[(Z)-2-isocyanoethenyl]-1H-indole <=> 12-epi-Fischerindole U
- MetaCyc: 3-geranyl-3-[(Z)-2-isocyanoethenyl]-1H-indole => 12-epi-fischerindole U
- Rhea: 3-geranyl-3-[(Z)-2-isocyanoethenyl]-1H-indole = 12-epi-fischerindole U

Names: 3-geranyl-3-[(Z)-2-isocyanoethenyl]-1H-indole cyclase (12-epi-fischerindole U-forming); 12-epi-fischerindole U synthase
EC numbers: 5.5.1.33 (12-epi-fischerindole U synthase)
Source identifiers: KEGG R12006, MetaCyc RXN-19282, Rhea 56456
MetaNetX MNXR170724
